Organism: Pseudomonas aeruginosa PAO1
Location: Cytoplasmic
General function: regulation of transcription, DNA-templated, ornithine catabolic process
Specific function: DNA binding, sequence-specific DNA binding transcription factor activity

Protein: transcriptional regulator OruR (oruR, PA0831)